Pilin subunit CupE3 (cupE3, PA4650)

Organism: Pseudomonas aeruginosa PAO1
Location: Cytoplasmic Membrane